Complex: Coagulation factor Va complex
Organism: Homo sapiens
Complex Portal accession: CPX-6216
Also called: FVa complex; FV complex; Coagulation factor 5 complex
Assembly: Heterodimer

Part of the common blood coagulation pathway. Forms factor Va-Xa complex (CPX-6221) that cleaves prothrombin (P00734) by limited proteolysis to form thrombin (CPX-6222) and contributes to factor VIIa-TF complex (CPX-2808) activation. The coagulation pathway is terminated when fibrinogen is cleaved to fibrin which in turn polymerizes to produce a clot. Its zymogen form is activated by minor proteolysis by thrombin leading to a positive feedback cycle of factor Va and thrombin activation. Inhibited by Active Protein C (CPX-6224) and SERPINA5 (P05154).

Gene Ontology: calcium ion binding (GO:0005509); protein-containing complex (GO:0032991); blood coagulation, extrinsic pathway (GO:0007598); zymogen activation (GO:0031638); extracellular space (GO:0005615)

Components:
1. F5 processed chain (Coagulation factor V, UniProt P12259-PRO_0000002979), 1 copy
2. F5 processed chain (Coagulation factor V, UniProt P12259-PRO_0000002981), 1 copy

Disease: Factor V deficiency [MONDO:0020586]: a coagulation disorder characterized by the partial or complete absence of factor V activity in the blood.
Reactome: R-HSA-140692, R-HSA-140661
Evidence: biological system reconstruction evidence based on inference from background scientific knowledge used in manual assertion (ECO:0005547)
References: PMID 12524220, PMID 14982929